astins biosynthetic gene cluster (FunBGCs FBGC00620)

Organism: Cyanodermella asteris A1
Core enzymes: NRPS

Genes, in cluster order
- astN (Cyaast__000086; Cyaast_:cds.g86.t1): nonribosomal peptide synthetase AstN
- astO (Cyaast__000087; Cyaast_:cds.g87.t1): ABC transporter AstO
- astP (Cyaast__000089; Cyaast_:cds.g89.t1): phenylalanine ammonia-lyase AstP
- astR (Cyaast__000090; Cyaast_:cds.g90.t1): aminotransferase AstR
- astS (Cyaast__000091; Cyaast_:cds.g91.t1): DUF3328 protein AstS
- astT (Cyaast__000092; Cyaast_:cds.g92.t1): major facilitator superfamily transporter AstT
- astU (Cyaast__000093; Cyaast_:cds.g93.t1): DUF3328 protein AstU
- astV (Cyaast__000094; Cyaast_:cds.g94.t1): DUF3328 protein AstV
- astW (Cyaast__000095; Cyaast_:cds.g95.t1): ABC transporter AstW

References: PMID 31811021, doi:10.1073/pnas.1910527116